SP-BER (Short-patch base excision repair)
Signalling relations curated in SPIKE. Organism: Homo sapiens.

Interacts with: POLB [PMID 18650495]